MNXR164130: reaction in the MetaNetX namespace

Reaction: ent-isokauren-2beta-ol (MNXM1372178) + a reduced flavin (MNXM728238) + O2 (MNXM735438) = an oxidized flavin (MNXM729100) + ent-isokaurene-2beta,3beta-diol (MNXM746153) + H2O (WATER)
Not balanced or not checked.
Compounds:
- ent-isokauren-2beta-ol (MNXM1372178; chebi:140188), C20H32O, charge 0, SMILES CC1=C[C@@]23CC[C@@H]4C(C)(C)C[C@H](O)C[C@@]4(C)[C@@H]2CC[C@@H]1C3
- a reduced flavin (MNXM728238; chebi:62787), C12H11N4O2*, charge 0, SMILES [*]N1C2=CC(C)=C(C)C=C2NC2=C1NC(=O)NC2=O
- O2 (MNXM735438; chebi:15379), O2, charge 0, SMILES O=O
- an oxidized flavin (MNXM729100; chebi:60531), C12H8N4O2*, charge -1, SMILES [*]N1C2=CC(C)=C(C)C=C2N=C2C(=O)[N-]C(=O)N=C21
- ent-isokaurene-2beta,3beta-diol (MNXM746153; chebi:140275), C20H32O2, charge 0, SMILES CC1=C[C@@]23CC[C@@H]4C(C)(C)[C@H](O)[C@H](O)C[C@@]4(C)[C@@H]2CC[C@@H]1C3
- H2O (WATER; mnx:WATER), H2O, charge 0, SMILES [H]O[H]

The same reaction in each source database:
- MetaCyc RXN-18938: ent-isokauren-2beta-ol + dioxygen + a reduced [NADPH-hemoprotein reductase] => ent-isokaurene-2beta,3beta-diol + H2O + an oxidized [NADPH-hemoprotein reductase]
